# LRPAP1
Organism: Homo sapiens
Protein name: Alpha-2-macroglobulin receptor-associated protein

Receptors in cell-cell communication lists:
LRP1 (Prolow-density lipoprotein receptor-related protein 1): listed by CellTalkDB, Cellinker (via LIANA), ConnectomeDB2025, EMBRACE (via LIANA), LIANA consensus, LRdb, NicheNet v1, NicheNet v2, OmniPath ligrecextra, Ramilowski 2015, Raredon 2019, connectomeDB2020, iTALK; plasma membrane ligand; literature supported; stimulation; Intracellular trafficking; PMID 14596620, 10747918, 1374383, 1718973, 20030366, 16101684, 17326667, 33961781, 16938309, 11735425
LDLR (Low-density lipoprotein receptor): listed by CellTalkDB, Cellinker (via LIANA), ConnectomeDB2025, EMBRACE (via LIANA), ICELLNET v2, LIANA consensus, LRdb, NicheNet v1, OmniPath ligrecextra, Ramilowski 2015, connectomeDB2020, iTALK; plasma membrane ligand; literature supported; predicted; PMID 7822276, 16630895, 20030366, 33961781
LRP2 (Low-density lipoprotein receptor-related protein 2): listed by Baccin 2019 (via LIANA), CellTalkDB, Cellinker (via LIANA), ConnectomeDB2025, EMBRACE (via LIANA), LIANA consensus, LRdb, NicheNet v1, OmniPath ligrecextra, Ramilowski 2015, connectomeDB2020, iTALK; plasma membrane ligand; inferred from the human pair; literature supported; predicted; PMID 7512726, 33961781, 11912251, 16713569, 16101684
SORT1 (Sortilin): listed by CellPhoneDB v5, CellTalkDB, Cellinker (via LIANA), EMBRACE (via LIANA), ICELLNET v2, LIANA consensus, LRdb, NicheNet v1, OmniPath ligrecextra, Ramilowski 2015, connectomeDB2020, iTALK; ligand-receptor; plasma membrane ligand; literature supported; predicted; PMID 9013611, 9927419, 19122660, 18687776, 10085125, 20584990
LRP8 (Low-density lipoprotein receptor-related protein 8): listed by CellTalkDB, Cellinker (via LIANA), EMBRACE (via LIANA), ICELLNET v2, LIANA consensus, LRdb, NicheNet v1, OmniPath ligrecextra, Ramilowski 2015, connectomeDB2020, iTALK; plasma membrane ligand; literature supported; predicted; PMID 10571241, 12899622, 10231386, 20223215, 33961781, 16101684
SORL1 (Sortilin-related receptor): listed by CellTalkDB, Cellinker (via LIANA), EMBRACE (via LIANA), ICELLNET v2, LIANA consensus, LRdb, NicheNet v1, OmniPath ligrecextra, Ramilowski 2015, connectomeDB2020, iTALK; plasma membrane ligand; literature supported; predicted; PMID 8940146, 11557679, 11294867, 17326667, 26858303, 33961781
VLDLR (Very low-density lipoprotein receptor): listed by CellTalkDB, Cellinker (via LIANA), EMBRACE (via LIANA), ICELLNET v2, LIANA consensus, LRdb, NicheNet v1, OmniPath ligrecextra, Ramilowski 2015, connectomeDB2020, iTALK; plasma membrane ligand; literature supported; predicted; inhibition; PMID 8083232, 7592875, 10571241, 20223215, 33961781, 12899622
CD320 (CD320 antigen): listed by Cellinker (via LIANA), NicheNet v2
SIRPA (Tyrosine-protein phosphatase non-receptor type substrate 1): listed by Cellinker (via LIANA), NicheNet v2
IFNAR1 (Interferon alpha/beta receptor 1): listed by ConnectomeDB2025; PMID 37743411
LSR (Lipolysis-stimulated lipoprotein receptor): listed by Cellinker (via LIANA)
MTNR1B (Melatonin receptor type 1B): listed by NicheNet v1; predicted